Kinetic measurements of one enzymatic reaction
Drosophila lebanonensis: alcohol dehydrogenase (EC 1.1.1.1).
  - forward direction; recombinant; pH 9.5, 23.5 °C; concentration(S-(-)-cis-Bicyclo[2.2.1]heptanol) 5e-05 to 0.1 M, kcat/Km(S-(-)-cis-Bicyclo[2.2.1]heptanol) 1700 M^-1 s^-1, concentration(NAD+) 0.0005 M, Km(S-(-)-cis-Bicyclo[2.2.1]heptanol) 0.0038 M, kcat 6.6 s^-1

Reaction: NAD+ + S-(-)-cis-Bicyclo[2.2.1]heptanol <-> NADH + H+ + Bicyclo[2.2.1]heptanone (SABIO-RK)